Bardet-Biedl syndrome 5 protein
KEGG ortholog K16748
Symbol: BBS5

Diseases:
Bardet-Biedl syndrome (H00418)

Functional classification:
KEGG Orthology (KO) > Brite Hierarchies > Protein families: signaling and cellular processes > Cilium and associated proteins
Cilium and associated proteins > Primary cilia and associated proteins > BBSome

Genes in model organisms:
Homo sapiens (human): BBS5
Mus musculus (house mouse): Bbs5
Drosophila melanogaster (fruit fly): BBS5
Caenorhabditis elegans (nematode): bbs-5
Rattus norvegicus (rat): Bbs5
Danio rerio (zebrafish): bbs5

Cross-references:
GO: 0034464

References:
Nachury MV et al. A core complex of BBS proteins cooperates with the GTPase Rab8 to promote ciliary membrane biogenesis. Cell 129:1201-13 (2007) PMID:17574030
